A drug

Properties:
  Formula: C17H23N3O. C7H7BrN4O2
  Exact mass: 543.1594
  Mol weight: 544.44

Efficacy:
  Antiallergic

The drug described above: Pyrabrom (USAN)
KEGG drug D05656

Cross-references:
  CAS: 606-05-3
  PubChem: 47207317
  LigandBox: D05656
